T-box(Leu) regulon
Clostridium butyricum 5521, RegPrecise 3

Biological process: Amino acid metabolism
Effector: Leu-tRNA
Regulator family: RF00230
Regulog: T-box(Leu) - Clostridiaceae
Regulator type: RNA regulatory element
Size: 3 genes in 2 operons
Method: comparative genomics reconstruction; positions are relative to the first gene's start codon

Regulated operons:
Operon leuS
  Element: ATATTAAGCTATGAG... at -379 (score 122.7)
  leuS (CBY_1582): Leucyl-tRNA synthetase (EC 6.1.1.4)
Operon ilvB-ilvH1
  Element: TTACAAGTATGACAA... at -461 (score 56.8)
  ilvB (CBY_1194): Acetolactate synthase large subunit (EC 2.2.1.6)
  ilvH1 (CBY_1195): Acetolactate synthase small subunit (EC 2.2.1.6)
